Ortholog: PML-RARA-regulated adapter molecule 1
KEGG ortholog K19994
Symbol: PRAM1

[Functional classification]
KEGG Orthology (KO) > Brite Hierarchies > Protein families: genetic information processing > Membrane trafficking
Membrane trafficking > Exocytosis > Others > Others

[Genes in model organisms]
Homo sapiens (human): PRAM1
Mus musculus (house mouse): Pram1
Rattus norvegicus (rat): Pram1

[References]
Clemens RA et al. PRAM-1 is required for optimal integrin-dependent neutrophil function. Mol Cell Biol 24:10923-32 (2004) doi:10.1128/MCB.24.24.10923-10932.2004
